The 1-Acyl-sn-Glycerol-3-Phosphate Acyltransferase gamma (AGPAT3) Family (TC 9.B.447)

Transporter Classification Database family. Class 9: Incompletely Characterized Transport Systems; subclass 9.B: Putative transport proteins. 7 transport systems.

9.B.447.1.1  1-acyl-sn-glycerol-3-phosphate acyltransferase, gamma, AGPAT3, of 376 aas and 2 or 3 TMSs, (One N- and either one or two C-terminal). It converts 1-acyl-sn-glycerol-3-phosphate (lysophosphatidic acid or LPA) into 1,2-diacyl-sn-glycerol-3-phosphate (phosphatidic acid or PA) by incorporating an acyl moiety at the sn-2 position of the glycerol backbone (Prasad et al. 2011).
Example: AGPAT3 of Homo sapiens
Substrates: lipopolysaccharide
Protein: AGPAT3 (Q9NRZ7) - 1-acyl-sn-glycerol-3-phosphate acyltransferase gamma - Homo sapiens (Human) - 2 TMS - Endoplasmic reticulum membrane / Multi-pass membrane protein

9.B.447.1.2  Probable 1-acyl-sn-glycerol-3-phosphate acyltransferase 4 of 442 aas and 3 TMSs, one at residues 70 - 100 and two at residues 350 - 390.
Example: Acyltransferase of Rosa chinensis
Protein: XP_024162268.1 - probable 1-acyl-sn-glycerol-3-phosphate acyltransferase 4 - Rosa chinensis - 3 TMS

9.B.447.1.3  Putative acyl transferase of 615 aas and possibly 4 or 6 TMSs in a 2 or 3 TMS (residues residues 10 - 130) + 2 or 3 TMS (residues 315 - 430) TMS topology. Each of these hydrophobic regions is followed by about 180 hydrophilic regions suggesting an internal duplication, each of about 300 residues in length.
Example: Acyltransferase of Malus domestica (apple)
Protein: RXH91238.1 - hypothetical protein DVH24_020261 - Malus domestica - 7 TMS

9.B.447.1.4  1-acyl-sn-glycerol-3-phosphate acyltransferase 2 of 521 aas and possibly 4 TMSs, 2 at residues 1 - 80, and 2 at residues 330 - 410. Comparison with kother members of the family suggests there could be from 2 - 4 TMSs in the two halves of the protein.
Example: Acyl transferase of Senna tora
Protein: KAF7804099.1 - 1-acyl-sn-glycerol-3-phosphate acyltransferase 2 - Senna tora - 5 TMS

9.B.447.1.5  Uncharacterized protein of 518 aas and possibly 4 TMSs in a 2 TMS (residues 1 - 80) + 2 (at residues 330 and 410, respectively) for a proposed 4 TMS topology.
Example: UP of Blomia tropicalis
Protein: KAJ6224412.1 - hypothetical protein RDWZM_002957 - Blomia tropicalis - 4 TMS

9.B.447.1.6  Osmotin (Osm34) is of 245 aas and one N-terminal TMS. This protein, residues 4 - 229, is homologous to the central portion (residues 371 - 615) of 9.B.447.1.3 but not of the other members of this TC family.
Example: Osm34 of Arabidopsis thaliana (Mouse-ear cress)
Protein: OSM34 (P50700) - Osmotin-like protein OSM34 - Arabidopsis thaliana (Mouse-ear cress) - 1 TMS

9.B.447.1.7  
Substrates: protein